Reaction: adenosine 3',5'-bisphosphate (MNXM1103458) + Brassinolide-Sulfates (MNXM16399) = 3'-phosphoadenylyl sulfate (MNXM1104555) + brassinolide (MNXM739698)
Not balanced or not checked.

The same reaction in each source database:
- ModelSEED: 3-phosphoadenylylsulfate + Brassinolide = Adenosine 3-5-bisphosphate + Brassinolide-Sulfates

Names: RXN-10875.c

Source identifiers: ModelSEED rxn21173
MetaNetX MNXR175855
